Pathway figure: WISP-1 promotes VEGF-C-dependent lymphangiogenesis by inhibiting miR-300 in human oral squamous cell carcinoma cells
Paper: WISP-1 promotes VEGF-C-dependent lymphangiogenesis by inhibiting miR-300 in human oral squamous cell carcinoma cells. Ching-Chia Lin, et al. Oncotarget. 2016 Mar 1;7(9):9993-10005. PMC4891098, F6
Candidate Homo sapiens genes, from OCR of the figure and alias matching: ILK, VEGFC, MIR300

Caption: WISP-1 induces VEGF-C expression in OSCC cells by inhibiting miR-300 expression through the integrin αvβ3/ILK/Akt pathway. WISP-1-induced VEGF-C production subsequently recruits LECs to the OSCC tumor microenvironment, promoting lymphangiogenesis.
